# mmu-miR-3965

Organism: Mus musculus
Source: miRTarBase
Content: experimentally tested microRNA to target interactions; genes are those of the organism named

Weak evidence from HITS-CLIP, PMID 23142080 (3):
- E2f2 (E2F transcription factor 2)
- Gid4 (GID complex subunit 4, VID24 homolog)
- Vps26a (VPS26 retromer complex component A)

Weak evidence from HITS-CLIP, PMID 23597149 (1):
Ino80d

Weak evidence from HITS-CLIP, PMID 25083871 (4):
- Bmp15 (bone morphogenetic protein 15)
- Dsg1a (desmoglein 1 alpha)
- Ism1 (isthmin 1, angiogenesis inhibitor)
- Pi15 (peptidase inhibitor 15)
